Pathway figure: Stochasticity of Intranuclear Biochemical Reaction Processes Controls the Final Decision of Cell Fate Associated with DNA Damage
Paper: Stochasticity of Intranuclear Biochemical Reaction Processes Controls the Final Decision of Cell Fate Associated with DNA Damage. Kazunari Iwamoto, et al. PLoS One. 2014;9(7):e101333. PMC4086823, F3
Candidate Homo sapiens genes, from OCR of the figure and alias matching: BAX, XIAP, CASP3, CASP9

Caption: Activation is represented by blue lines, suppression by red, synthesis by green, degradation by four circles, and binding by black lines. The abbreviations for each molecular species are described in .
